Bphy_6994 regulon
Burkholderia phymatum STM815, RegPrecise 3

Regulator family: LacI
Regulator locus tag: Bphy_6994
Regulog: Bphy_6994 - Burkholderia
Regulator type: Transcription factor
Regulation mode: repressor
Size: 5 genes in 1 operons
Method: comparative genomics reconstruction; positions are relative to the first gene's start codon

Regulated operons:
Operon Bphy_6992-Bphy_6993-Bphy_6994-PF00389-PF04909
  Site: TTACTGTATCGATACACTAA at -101 (score 6.6)
  Bphy_6992: Putative TRAP transporter, periplasmic protein
  Bphy_6993: Putative TRAP transporter, permease protein
  Bphy_6994: Predicted transcriptional regulator, LacI family
  PF00389 (Bphy_6995): Putative phosphoglycerate dehydrogenase
  PF04909 (Bphy_6996): Amidohydrolase 2
